EC 1.1.1.284: S-(hydroxymethyl)glutathione dehydrogenase (BRENDA) (part 9 of 11)

Protein in Lactuca saligna: A0A6S7LX43 (cv. CGN 05271) [Ticha 2018]
Natural substrates and products in Lactuca saligna: S-nitrosoglutathione + NADH + H+ => GSSG + ammonia + NAD+ [Ticha 2018]
Cofactors in Lactuca saligna: NADH [Ticha 2018]
Function in Lactuca saligna: evolution (GSNOR is a member of class III alcohol dehydrogenase family) [Ticha 2018]; malfunction (in leaves of Lactuca saligna during interactions with biotrophic mildews, Bremia lactucae (lettuce downy mildew), Golovinomyces cichoracearum (lettuce powdery mildew) and non-pathogen Pseudoidium neolycopersici (tomato powdery mildew) during 168 h post inoculation (hpi), the GSNOR expression is increased both in the early phase at 6 hpi and later phase at 72 hpi, with increased GSNOR-mediated decrease of S-nitrosothiols) [Ticha 2018]; physiological function (S-nitrosylation belongs to principal signalling pathways of nitric oxide in plant development and stress responses. Protein S-nitrosylation is regulated by S-nitrosoglutathione reductase (GSNOR) as a key catabolic enzyme of S-nitrosoglutathione (GSNO), the major intracellular S-nitrosothiol. GSNOR metabolizes S-nitrosoglutathione irreversibly to glutathione disulphide (GSSG) and ammonia (NH3)) [Ticha 2018]
Expression in Lactuca saligna: up-regulated (GSNOR expression, level and activity are studied in leaves of selected genotypes of lettuce (Lactuca sativa) and wild Lactuca spp. during interactions with biotrophic mildews, Bremia lactucae (lettuce downy mildew), Golovinomyces cichoracearum (lettuce powdery mildew) and non-pathogen Pseudoidium neolycopersici (tomato powdery mildew) during 168 h post inoculation (hpi). GSNOR expression is increased in all genotypes both in the early phase at 6 hpi and later phase at 72 hpi, with a high increase observed in Lactuca sativa UCDM2 responses to all three pathogens. GSNOR protein also shows two-phase increase, with highest changes in Lactuca virosa-Bremia lactucae and Lactuca sativa cv. UCDM2-Golovinomyces cichoracearum pathosystems, whereas Pseudoidium neolycopersici induces GSNOR protein at 72 hpi in all genotypes. Similarly, a general pattern of modulated GSNOR activities in response to biotrophic mildews involves a two-phase increase at 6 and 72 hpi. Lettuce downy mildew infection causes GSNOR activity slightly increased only in resistant Lactuca saligna and Lactuca virosa genotypes. But all genotypes show increased GSNOR activity both at 6 and 72 hpi by lettuce powdery mildew. GSNOR-mediated decrease of S-nitrosothiols is observed as a general feature of Lactuca spp. response to mildew infection, which is also confirmed by immunohistochemical detection of GSNOR and GSNO in infected plant tissues. GSNOR is differentially modulated in interactions of susceptible and resistant Lactuca spp. genotypes with fungal mildews and uncover the role of S-nitrosylation in molecular mechanisms of plant responses to biotrophic pathogens. S-Nitrosothiol profiles during pathogenesis and expression pattern, overview) [Ticha 2018]
Source tissue in Lactuca saligna: leaf (GSNOR and GSNO immunodetection by confocal laser scanning microscopy) [Ticha 2018]
pH optimum in Lactuca saligna: 8 (assay at) [Ticha 2018]
Temperature optimum in Lactuca saligna: 25 °C (assay at) [Ticha 2018]
Cloning in Lactuca saligna: quantitative PCR enzyme expression analysis [Ticha 2018]
Purification in Lactuca saligna: native enzyme partially from leaf extract by gel filtration [Ticha 2018]
Names used in Lactuca saligna: GSNOR [Ticha 2018]; S-nitrosoglutathione reductase [Ticha 2018]

Protein in Lactuca serriola: cv. LSE/18 [Ticha 2018]
Natural substrates and products in Lactuca serriola: S-nitrosoglutathione + NADH + H+ => GSSG + ammonia + NAD+ [Ticha 2018]
Cofactors in Lactuca serriola: NADH [Ticha 2018]
Function in Lactuca serriola: evolution (GSNOR is a member of class III alcohol dehydrogenase family) [Ticha 2018]; malfunction (in leaves of Lactuca serriola during interactions with biotrophic mildews, Bremia lactucae (lettuce downy mildew), Golovinomyces cichoracearum (lettuce powdery mildew) and non-pathogen Pseudoidium neolycopersici (tomato powdery mildew) during 168 h post inoculation (hpi), the GSNOR expression is increased both in the early phase at 6 hpi and later phase at 72 hpi, with increased GSNOR-mediated decrease of S-nitrosothiols) [Ticha 2018]; physiological function (S-nitrosylation belongs to principal signalling pathways of nitric oxide in plant development and stress responses. Protein S-nitrosylation is regulated by S-nitrosoglutathione reductase (GSNOR) as a key catabolic enzyme of S-nitrosoglutathione (GSNO), the major intracellular S-nitrosothiol. GSNOR metabolizes S-nitrosoglutathione irreversibly to glutathione disulphide (GSSG) and ammonia (NH3)) [Ticha 2018]
Expression in Lactuca serriola: up-regulated (GSNOR expression, level and activity are studied in leaves of selected genotypes of lettuce (Lactuca sativa) and wild Lactuca spp. during interactions with biotrophic mildews, Bremia lactucae (lettuce downy mildew), Golovinomyces cichoracearum (lettuce powdery mildew) and non-pathogen Pseudoidium neolycopersici (tomato powdery mildew) during 168 h post inoculation (hpi). GSNOR expression is increased in all genotypes both in the early phase at 6 hpi and later phase at 72 hpi, with a high increase observed in Lactuca sativa UCDM2 responses to all three pathogens. GSNOR protein also shows two-phase increase, with highest changes in Lactuca virosa-Bremia lactucae and Lactuca sativa cv. UCDM2-Golovinomyces cichoracearum pathosystems, whereas Pseudoidium neolycopersici induces GSNOR protein at 72 hpi in all genotypes. Similarly, a general pattern of modulated GSNOR activities in response to biotrophic mildews involves a two-phase increase at 6 and 72 hpi. Lettuce downy mildew infection causes GSNOR activity slightly increased only in resistant Lactuca saligna and Lactuca virosa genotypes. But all genotypes show increased GSNOR activity both at 6 and 72 hpi by lettuce powdery mildew. GSNOR-mediated decrease of S-nitrosothiols is observed as a general feature of Lactuca spp. response to mildew infection, which is also confirmed by immunohistochemical detection of GSNOR and GSNO in infected plant tissues. GSNOR is differentially modulated in interactions of susceptible and resistant Lactuca spp. genotypes with fungal mildews and uncover the role of S-nitrosylation in molecular mechanisms of plant responses to biotrophic pathogens. S-Nitrosothiol profiles during pathogenesis and expression pattern, overview) [Ticha 2018]
Source tissue in Lactuca serriola: leaf (GSNOR and GSNO immunodetection by confocal laser scanning microscopy) [Ticha 2018]
pH optimum in Lactuca serriola: 8 (assay at) [Ticha 2018]
Temperature optimum in Lactuca serriola: 25 °C (assay at) [Ticha 2018]
Cloning in Lactuca serriola: quantitative PCR enzyme expression analysis [Ticha 2018]
Purification in Lactuca serriola: native enzyme partially from leaf extract by gel filtration [Ticha 2018]
Names used in Lactuca serriola: GSNOR [Ticha 2018]; S-nitrosoglutathione reductase [Ticha 2018]

Protein in Lactuca virosa: cv. NVRS 10.001 602 [Ticha 2018]
Natural substrates and products in Lactuca virosa: S-nitrosoglutathione + NADH + H+ => GSSG + ammonia + NAD+ [Ticha 2018]
Cofactors in Lactuca virosa: NADH [Ticha 2018]
Function in Lactuca virosa: evolution (GSNOR is a member of class III alcohol dehydrogenase family) [Ticha 2018]; malfunction (in leaves of Lactuca virosa during interactions with biotrophic mildews, Bremia lactucae (lettuce downy mildew), Golovinomyces cichoracearum (lettuce powdery mildew) and non-pathogen Pseudoidium neolycopersici (tomato powdery mildew) during 168 h post inoculation (hpi), the GSNOR expression is increased both in the early phase at 6 hpi and later phase at 72 hpi, with increased GSNOR-mediated decrease of S-nitrosothiols) [Ticha 2018]; physiological function (S-nitrosylation belongs to principal signalling pathways of nitric oxide in plant development and stress responses. Protein S-nitrosylation is regulated by S-nitrosoglutathione reductase (GSNOR) as a key catabolic enzyme of S-nitrosoglutathione (GSNO), the major intracellular S-nitrosothiol. GSNOR metabolizes S-nitrosoglutathione irreversibly to glutathione disulphide (GSSG) and ammonia (NH3)) [Ticha 2018]
Expression in Lactuca virosa: up-regulated (GSNOR expression, level and activity are studied in leaves of selected genotypes of lettuce (Lactuca sativa) and wild Lactuca spp. during interactions with biotrophic mildews, Bremia lactucae (lettuce downy mildew), Golovinomyces cichoracearum (lettuce powdery mildew) and non-pathogen Pseudoidium neolycopersici (tomato powdery mildew) during 168 h post inoculation (hpi). GSNOR expression is increased in all genotypes both in the early phase at 6 hpi and later phase at 72 hpi, with a high increase observed in Lactuca sativa UCDM2 responses to all three pathogens. GSNOR protein also shows two-phase increase, with highest changes in Lactuca virosa-Bremia lactucae and Lactuca sativa cv. UCDM2-Golovinomyces cichoracearum pathosystems, whereas Pseudoidium neolycopersici induces GSNOR protein at 72 hpi in all genotypes. Similarly, a general pattern of modulated GSNOR activities in response to biotrophic mildews involves a two-phase increase at 6 and 72 hpi. Lettuce downy mildew infection causes GSNOR activity slightly increased only in resistant Lactuca saligna and Lactuca virosa genotypes. But all genotypes show increased GSNOR activity both at 6 and 72 hpi by lettuce powdery mildew. GSNOR-mediated decrease of S-nitrosothiols is observed as a general feature of Lactuca spp. response to mildew infection, which is also confirmed by immunohistochemical detection of GSNOR and GSNO in infected plant tissues. GSNOR is differentially modulated in interactions of susceptible and resistant Lactuca spp. genotypes with fungal mildews and uncover the role of S-nitrosylation in molecular mechanisms of plant responses to biotrophic pathogens. S-Nitrosothiol profiles during pathogenesis and expression pattern, overview) [Ticha 2018]
Source tissue in Lactuca virosa: leaf (GSNOR and GSNO immunodetection by confocal laser scanning microscopy) [Ticha 2018]
pH optimum in Lactuca virosa: 8 (assay at) [Ticha 2018]
Temperature optimum in Lactuca virosa: 25 °C (assay at) [Ticha 2018]
Cloning in Lactuca virosa: quantitative PCR enzyme expression analysis [Ticha 2018]
Purification in Lactuca virosa: native enzyme partially from leaf extract by gel filtration [Ticha 2018]
Names used in Lactuca virosa: GSNOR [Ticha 2018]; S-nitrosoglutathione reductase [Ticha 2018]

Protein in Brassica juncea: GSNOR (C4PKK5) [Lindermayr 2018]
Natural substrates and products in Brassica juncea: S-nitrosoglutathione + NAD(P)H + H+ => GSSG + ammonia + NAD(P)+ [Lindermayr 2018]
Cofactors in Brassica juncea: NADH [Lindermayr 2018]; NADPH [Lindermayr 2018]
Metals and ions in Brassica juncea: Zn2+ (the enzyme is a homodimer coordinating two zinc atoms per subunit) [Lindermayr 2018]
Inhibitors (-) in Brassica juncea: oxidative post-translationally modification of GSNOR inhibits the activity of the enzyme suggesting a direct crosstalk between reactive oxygen species (ROS)- and reactive nitrogen species (RNS)-signaling [Lindermayr 2018]
Function in Brassica juncea: evolution (GSNOR belongs to the class III alcohol dehydrogenase family) [Lindermayr 2018]; malfunction (oxidative post-translationally modification of GSNOR inhibits the activity of the enzyme suggesting a direct crosstalk between ROS- and RNS-signaling, regulatory effects of reactive oxygen species (ROS) on GSNOR, overview. Physiological function of ROS-dependent inhibition of GSNOR) [Lindermayr 2018]; cysteine residues are targets for reversible and irreversible redox-modifications and play an important role in redox signaling. GSNOR is remarkably cysteine rich. In total plant GSNORs have 14 to 16 cysteine residues. Thirteen of them are highly conserved within plant GSNORs. Three of them (Cys10, Cys271, Cys370) are located on the protein surface making them directly accessible for post-translational modifications. Moreover, three cysteine residues (Cys47, Cys177, Cys271) are located in the substrate binding site, where Cys47 and Cys177 are coordinating the catalytic Zn2+ together with His69 and a water molecule. The structural Zn2+ is coordinated by Cys99, Cys102, Cys105, and Cys113. Accessibility and physico-chemical features of cysteine residues define their redox-reactivity and the 3-dimensional structure of GSNOR allows to identifying such surface-exposed, redox-sensitive cysteine residues [Lindermayr 2018]; physiological function (nitric oxide radical (radical NO) acts as signaling molecule in plants being involved in diverse physiological processes such as germination, root growth, stomata closing and response to biotic and abiotic stress. S-Nitrosoglutathione (GSNO) is the storage and transport form of radical NO and has a very important function in radical NO signaling since it can transfer its radical NO moiety to other proteins (trans-nitrosylation). The level of GSNO and thus the level of S-nitrosylated proteins are regulated by GSNO-reductase (GSNOR). In this way, this enzyme regulates the S-nitrosothiol levels and plays a balancing role in fine-tuning radical NO signaling) [Lindermayr 2018]
Subunits in Brassica juncea: homodimer [Lindermayr 2018]
Names used in Brassica juncea: GSNOR [Lindermayr 2018]; S-nitrosoglutathione reductase [Lindermayr 2018]

Protein in Camelina sativa: studied in [Lindermayr 2018]
Natural substrates and products in Camelina sativa: S-nitrosoglutathione + NAD(P)H + H+ => GSSG + ammonia + NAD(P)+ [Lindermayr 2018]
Cofactors in Camelina sativa: NADH [Lindermayr 2018]; NADPH [Lindermayr 2018]
Metals and ions in Camelina sativa: Zn2+ (the enzyme is a homodimer coordinating two zinc atoms per subunit) [Lindermayr 2018]
Inhibitors (-) in Camelina sativa: oxidative post-translationally modification of GSNOR inhibits the activity of the enzyme suggesting a direct crosstalk between reactive oxygen species (ROS)- and reactive nitrogen species (RNS)-signaling [Lindermayr 2018]
Function in Camelina sativa: evolution (GSNOR belongs to the class III alcohol dehydrogenase family) [Lindermayr 2018]; malfunction (oxidative post-translationally modification of GSNOR inhibits the activity of the enzyme suggesting a direct crosstalk between ROS- and RNS-signaling, regulatory effects of reactive oxygen species (ROS) on GSNOR, overview. Physiological function of ROS-dependent inhibition of GSNOR) [Lindermayr 2018]; cysteine residues are targets for reversible and irreversible redox-modifications and play an important role in redox signaling. GSNOR is remarkably cysteine rich. In total plant GSNORs have 14 to 16 cysteine residues. Thirteen of them are highly conserved within plant GSNORs. Three of them (Cys10, Cys271, Cys370) are located on the protein surface making them directly accessible for post-translational modifications. Moreover, three cysteine residues (Cys47, Cys177, Cys271) are located in the substrate binding site, where Cys47 and Cys177 are coordinating the catalytic Zn2+ together with His69 and a water molecule. The structural Zn2+ is coordinated by Cys99, Cys102, Cys105, and Cys113. Accessibility and physico-chemical features of cysteine residues define their redox-reactivity and the 3-dimensional structure of GSNOR allows to identifying such surface-exposed, redox-sensitive cysteine residues [Lindermayr 2018]; physiological function (nitric oxide radical (radical NO) acts as signaling molecule in plants being involved in diverse physiological processes such as germination, root growth, stomata closing and response to biotic and abiotic stress. S-Nitrosoglutathione (GSNO) is the storage and transport form of radical NO and has a very important function in radical NO signaling since it can transfer its radical NO moiety to other proteins (trans-nitrosylation). The level of GSNO and thus the level of S-nitrosylated proteins are regulated by GSNO-reductase (GSNOR). In this way, this enzyme regulates the S-nitrosothiol levels and plays a balancing role in fine-tuning radical NO signaling) [Lindermayr 2018]
Subunits in Camelina sativa: homodimer [Lindermayr 2018]
Names used in Camelina sativa: GSNOR [Lindermayr 2018]; S-nitrosoglutathione reductase [Lindermayr 2018]

Protein in Capsella rubella: CARUB_v10026595mg (R0EWH3) [Lindermayr 2018]
Natural substrates and products in Capsella rubella: S-nitrosoglutathione + NAD(P)H + H+ => GSSG + ammonia + NAD(P)+ [Lindermayr 2018]
Cofactors in Capsella rubella: NADH [Lindermayr 2018]; NADPH [Lindermayr 2018]
Metals and ions in Capsella rubella: Zn2+ (the enzyme is a homodimer coordinating two zinc atoms per subunit) [Lindermayr 2018]
Inhibitors (-) in Capsella rubella: oxidative post-translationally modification of GSNOR inhibits the activity of the enzyme suggesting a direct crosstalk between reactive oxygen species (ROS)- and reactive nitrogen species (RNS)-signaling [Lindermayr 2018]
Function in Capsella rubella: evolution (GSNOR belongs to the class III alcohol dehydrogenase family) [Lindermayr 2018]; malfunction (oxidative post-translationally modification of GSNOR inhibits the activity of the enzyme suggesting a direct crosstalk between ROS- and RNS-signaling, regulatory effects of reactive oxygen species (ROS) on GSNOR, overview. Physiological function of ROS-dependent inhibition of GSNOR) [Lindermayr 2018]; cysteine residues are targets for reversible and irreversible redox-modifications and play an important role in redox signaling. GSNOR is remarkably cysteine rich. In total plant GSNORs have 14 to 16 cysteine residues. Thirteen of them are highly conserved within plant GSNORs. Three of them (Cys10, Cys271, Cys370) are located on the protein surface making them directly accessible for post-translational modifications. Moreover, three cysteine residues (Cys47, Cys177, Cys271) are located in the substrate binding site, where Cys47 and Cys177 are coordinating the catalytic Zn2+ together with His69 and a water molecule. The structural Zn2+ is coordinated by Cys99, Cys102, Cys105, and Cys113. Accessibility and physico-chemical features of cysteine residues define their redox-reactivity and the 3-dimensional structure of GSNOR allows to identifying such surface-exposed, redox-sensitive cysteine residues [Lindermayr 2018]; physiological function (nitric oxide radical (radical NO) acts as signaling molecule in plants being involved in diverse physiological processes such as germination, root growth, stomata closing and response to biotic and abiotic stress. S-Nitrosoglutathione (GSNO) is the storage and transport form of radical NO and has a very important function in radical NO signaling since it can transfer its radical NO moiety to other proteins (trans-nitrosylation). The level of GSNO and thus the level of S-nitrosylated proteins are regulated by GSNO-reductase (GSNOR). In this way, this enzyme regulates the S-nitrosothiol levels and plays a balancing role in fine-tuning radical NO signaling) [Lindermayr 2018]
Subunits in Capsella rubella: homodimer [Lindermayr 2018]
Names used in Capsella rubella: GSNOR [Lindermayr 2018]; S-nitrosoglutathione reductase [Lindermayr 2018]

Protein in Medicago truncatula: A0A072VKC1 [Lindermayr 2018]
Natural substrates and products in Medicago truncatula: S-nitrosoglutathione + NAD(P)H + H+ => GSSG + ammonia + NAD(P)+ [Lindermayr 2018]
Cofactors in Medicago truncatula: NADH [Lindermayr 2018]; NADPH [Lindermayr 2018]
Metals and ions in Medicago truncatula: Zn2+ (the enzyme is a homodimer coordinating two zinc atoms per subunit) [Lindermayr 2018]
Inhibitors (-) in Medicago truncatula: oxidative post-translationally modification of GSNOR inhibits the activity of the enzyme suggesting a direct crosstalk between reactive oxygen species (ROS)- and reactive nitrogen species (RNS)-signaling [Lindermayr 2018]
Function in Medicago truncatula: evolution (GSNOR belongs to the class III alcohol dehydrogenase family) [Lindermayr 2018]; malfunction (oxidative post-translationally modification of GSNOR inhibits the activity of the enzyme suggesting a direct crosstalk between ROS- and RNS-signaling, regulatory effects of reactive oxygen species (ROS) on GSNOR, overview. Physiological function of ROS-dependent inhibition of GSNOR) [Lindermayr 2018]; cysteine residues are targets for reversible and irreversible redox-modifications and play an important role in redox signaling. GSNOR is remarkably cysteine rich. In total plant GSNORs have 14 to 16 cysteine residues. Thirteen of them are highly conserved within plant GSNORs. Three of them (Cys10, Cys271, Cys370) are located on the protein surface making them directly accessible for post-translational modifications. Moreover, three cysteine residues (Cys47, Cys177, Cys271) are located in the substrate binding site, where Cys47 and Cys177 are coordinating the catalytic Zn2+ together with His69 and a water molecule. The structural Zn2+ is coordinated by Cys99, Cys102, Cys105, and Cys113. Accessibility and physico-chemical features of cysteine residues define their redox-reactivity and the 3-dimensional structure of GSNOR allows to identifying such surface-exposed, redox-sensitive cysteine residues [Lindermayr 2018]; physiological function (nitric oxide radical (radical NO) acts as signaling molecule in plants being involved in diverse physiological processes such as germination, root growth, stomata closing and response to biotic and abiotic stress. S-Nitrosoglutathione (GSNO) is the storage and transport form of radical NO and has a very important function in radical NO signaling since it can transfer its radical NO moiety to other proteins (trans-nitrosylation). The level of GSNO and thus the level of S-nitrosylated proteins are regulated by GSNO-reductase (GSNOR). In this way, this enzyme regulates the S-nitrosothiol levels and plays a balancing role in fine-tuning radical NO signaling) [Lindermayr 2018]
Subunits in Medicago truncatula: homodimer [Lindermayr 2018]
Names used in Medicago truncatula: GSNOR [Lindermayr 2018]; S-nitrosoglutathione reductase [Lindermayr 2018]

Protein in Noccaea caerulescens: A0A1J3JHF1 [Lindermayr 2018]
Natural substrates and products in Noccaea caerulescens: S-nitrosoglutathione + NAD(P)H + H+ => GSSG + ammonia + NAD(P)+ [Lindermayr 2018]
Cofactors in Noccaea caerulescens: NADH [Lindermayr 2018]; NADPH [Lindermayr 2018]
Metals and ions in Noccaea caerulescens: Zn2+ (the enzyme is a homodimer coordinating two zinc atoms per subunit) [Lindermayr 2018]
Inhibitors (-) in Noccaea caerulescens: oxidative post-translationally modification of GSNOR inhibits the activity of the enzyme suggesting a direct crosstalk between reactive oxygen species (ROS)- and reactive nitrogen species (RNS)-signaling [Lindermayr 2018]
Function in Noccaea caerulescens: evolution (GSNOR belongs to the class III alcohol dehydrogenase family) [Lindermayr 2018]; malfunction (oxidative post-translationally modification of GSNOR inhibits the activity of the enzyme suggesting a direct crosstalk between ROS- and RNS-signaling, regulatory effects of reactive oxygen species (ROS) on GSNOR, overview. Physiological function of ROS-dependent inhibition of GSNOR) [Lindermayr 2018]; cysteine residues are targets for reversible and irreversible redox-modifications and play an important role in redox signaling. GSNOR is remarkably cysteine rich. In total plant GSNORs have 14 to 16 cysteine residues. Thirteen of them are highly conserved within plant GSNORs. Three of them (Cys10, Cys271, Cys370) are located on the protein surface making them directly accessible for post-translational modifications. Moreover, three cysteine residues (Cys47, Cys177, Cys271) are located in the substrate binding site, where Cys47 and Cys177 are coordinating the catalytic Zn2+ together with His69 and a water molecule. The structural Zn2+ is coordinated by Cys99, Cys102, Cys105, and Cys113. Accessibility and physico-chemical features of cysteine residues define their redox-reactivity and the 3-dimensional structure of GSNOR allows to identifying such surface-exposed, redox-sensitive cysteine residues [Lindermayr 2018]; physiological function (nitric oxide radical (radical NO) acts as signaling molecule in plants being involved in diverse physiological processes such as germination, root growth, stomata closing and response to biotic and abiotic stress. S-Nitrosoglutathione (GSNO) is the storage and transport form of radical NO and has a very important function in radical NO signaling since it can transfer its radical NO moiety to other proteins (trans-nitrosylation). The level of GSNO and thus the level of S-nitrosylated proteins are regulated by GSNO-reductase (GSNOR). In this way, this enzyme regulates the S-nitrosothiol levels and plays a balancing role in fine-tuning radical NO signaling) [Lindermayr 2018]
Subunits in Noccaea caerulescens: homodimer [Lindermayr 2018]
Names used in Noccaea caerulescens: GSNOR [Lindermayr 2018]; S-nitrosoglutathione reductase [Lindermayr 2018]

Protein in Oryza sativa Indica Group: ADHIII (A2XAZ3) [Lindermayr 2018]
Natural substrates and products in Oryza sativa Indica Group: S-nitrosoglutathione + NAD(P)H + H+ => GSSG + ammonia + NAD(P)+ [Lindermayr 2018]
Cofactors in Oryza sativa Indica Group: NADH [Lindermayr 2018]; NADPH [Lindermayr 2018]
Metals and ions in Oryza sativa Indica Group: Zn2+ (the enzyme is a homodimer coordinating two zinc atoms per subunit) [Lindermayr 2018]
Inhibitors (-) in Oryza sativa Indica Group: oxidative post-translationally modification of GSNOR inhibits the activity of the enzyme suggesting a direct crosstalk between reactive oxygen species (ROS)- and reactive nitrogen species (RNS)-signaling [Lindermayr 2018]
Function in Oryza sativa Indica Group: evolution (GSNOR belongs to the class III alcohol dehydrogenase family) [Lindermayr 2018]; malfunction (oxidative post-translationally modification of GSNOR inhibits the activity of the enzyme suggesting a direct crosstalk between ROS- and RNS-signaling, regulatory effects of reactive oxygen species (ROS) on GSNOR, overview. Physiological function of ROS-dependent inhibition of GSNOR) [Lindermayr 2018]; cysteine residues are targets for reversible and irreversible redox-modifications and play an important role in redox signaling. GSNOR is remarkably cysteine rich. In total plant GSNORs have 14 to 16 cysteine residues. Thirteen of them are highly conserved within plant GSNORs. Three of them (Cys10, Cys271, Cys370) are located on the protein surface making them directly accessible for post-translational modifications. Moreover, three cysteine residues (Cys47, Cys177, Cys271) are located in the substrate binding site, where Cys47 and Cys177 are coordinating the catalytic Zn2+ together with His69 and a water molecule. The structural Zn2+ is coordinated by Cys99, Cys102, Cys105, and Cys113. Accessibility and physico-chemical features of cysteine residues define their redox-reactivity and the 3-dimensional structure of GSNOR allows to identifying such surface-exposed, redox-sensitive cysteine residues [Lindermayr 2018]; physiological function (nitric oxide radical (radical NO) acts as signaling molecule in plants being involved in diverse physiological processes such as germination, root growth, stomata closing and response to biotic and abiotic stress. S-Nitrosoglutathione (GSNO) is the storage and transport form of radical NO and has a very important function in radical NO signaling since it can transfer its radical NO moiety to other proteins (trans-nitrosylation). The level of GSNO and thus the level of S-nitrosylated proteins are regulated by GSNO-reductase (GSNOR). In this way, this enzyme regulates the S-nitrosothiol levels and plays a balancing role in fine-tuning radical NO signaling) [Lindermayr 2018]
Subunits in Oryza sativa Indica Group: homodimer [Lindermayr 2018]
Names used in Oryza sativa Indica Group: GSNOR [Lindermayr 2018]; S-nitrosoglutathione reductase [Lindermayr 2018]

Protein in Populus trichocarpa: A0A2K2BPI4 [Lindermayr 2018]
Natural substrates and products in Populus trichocarpa: S-nitrosoglutathione + NAD(P)H + H+ => GSSG + ammonia + NAD(P)+ [Lindermayr 2018]
Cofactors in Populus trichocarpa: NADH [Lindermayr 2018]; NADPH [Lindermayr 2018]
Metals and ions in Populus trichocarpa: Zn2+ (the enzyme is a homodimer coordinating two zinc atoms per subunit) [Lindermayr 2018]
Inhibitors (-) in Populus trichocarpa: oxidative post-translationally modification of GSNOR inhibits the activity of the enzyme suggesting a direct crosstalk between reactive oxygen species (ROS)- and reactive nitrogen species (RNS)-signaling [Lindermayr 2018]
Function in Populus trichocarpa: evolution (GSNOR belongs to the class III alcohol dehydrogenase family) [Lindermayr 2018]; malfunction (oxidative post-translationally modification of GSNOR inhibits the activity of the enzyme suggesting a direct crosstalk between ROS- and RNS-signaling, regulatory effects of reactive oxygen species (ROS) on GSNOR, overview. Physiological function of ROS-dependent inhibition of GSNOR) [Lindermayr 2018]; cysteine residues are targets for reversible and irreversible redox-modifications and play an important role in redox signaling. GSNOR is remarkably cysteine rich. In total plant GSNORs have 14 to 16 cysteine residues. Thirteen of them are highly conserved within plant GSNORs. Three of them (Cys10, Cys271, Cys370) are located on the protein surface making them directly accessible for post-translational modifications. Moreover, three cysteine residues (Cys47, Cys177, Cys271) are located in the substrate binding site, where Cys47 and Cys177 are coordinating the catalytic Zn2+ together with His69 and a water molecule. The structural Zn2+ is coordinated by Cys99, Cys102, Cys105, and Cys113. Accessibility and physico-chemical features of cysteine residues define their redox-reactivity and the 3-dimensional structure of GSNOR allows to identifying such surface-exposed, redox-sensitive cysteine residues [Lindermayr 2018]; physiological function (nitric oxide radical (radical NO) acts as signaling molecule in plants being involved in diverse physiological processes such as germination, root growth, stomata closing and response to biotic and abiotic stress. S-Nitrosoglutathione (GSNO) is the storage and transport form of radical NO and has a very important function in radical NO signaling since it can transfer its radical NO moiety to other proteins (trans-nitrosylation). The level of GSNO and thus the level of S-nitrosylated proteins are regulated by GSNO-reductase (GSNOR). In this way, this enzyme regulates the S-nitrosothiol levels and plays a balancing role in fine-tuning radical NO signaling) [Lindermayr 2018]
Subunits in Populus trichocarpa: homodimer [Lindermayr 2018]
Names used in Populus trichocarpa: GSNOR [Lindermayr 2018]; S-nitrosoglutathione reductase [Lindermayr 2018]

Protein in Ricinus communis: B9T5W1 [Lindermayr 2018]
Natural substrates and products in Ricinus communis: S-nitrosoglutathione + NAD(P)H + H+ => GSSG + ammonia + NAD(P)+ [Lindermayr 2018]
Cofactors in Ricinus communis: NADH [Lindermayr 2018]; NADPH [Lindermayr 2018]
Metals and ions in Ricinus communis: Zn2+ (the enzyme is a homodimer coordinating two zinc atoms per subunit) [Lindermayr 2018]
Inhibitors (-) in Ricinus communis: oxidative post-translationally modification of GSNOR inhibits the activity of the enzyme suggesting a direct crosstalk between reactive oxygen species (ROS)- and reactive nitrogen species (RNS)-signaling [Lindermayr 2018]
Function in Ricinus communis: evolution (GSNOR belongs to the class III alcohol dehydrogenase family) [Lindermayr 2018]; malfunction (oxidative post-translationally modification of GSNOR inhibits the activity of the enzyme suggesting a direct crosstalk between ROS- and RNS-signaling, regulatory effects of reactive oxygen species (ROS) on GSNOR, overview. Physiological function of ROS-dependent inhibition of GSNOR) [Lindermayr 2018]; cysteine residues are targets for reversible and irreversible redox-modifications and play an important role in redox signaling. GSNOR is remarkably cysteine rich. In total plant GSNORs have 14 to 16 cysteine residues. Thirteen of them are highly conserved within plant GSNORs. Three of them (Cys10, Cys271, Cys370) are located on the protein surface making them directly accessible for post-translational modifications. Moreover, three cysteine residues (Cys47, Cys177, Cys271) are located in the substrate binding site, where Cys47 and Cys177 are coordinating the catalytic Zn2+ together with His69 and a water molecule. The structural Zn2+ is coordinated by Cys99, Cys102, Cys105, and Cys113. Accessibility and physico-chemical features of cysteine residues define their redox-reactivity and the 3-dimensional structure of GSNOR allows to identifying such surface-exposed, redox-sensitive cysteine residues [Lindermayr 2018]; physiological function (nitric oxide radical (radical NO) acts as signaling molecule in plants being involved in diverse physiological processes such as germination, root growth, stomata closing and response to biotic and abiotic stress. S-Nitrosoglutathione (GSNO) is the storage and transport form of radical NO and has a very important function in radical NO signaling since it can transfer its radical NO moiety to other proteins (trans-nitrosylation). The level of GSNO and thus the level of S-nitrosylated proteins are regulated by GSNO-reductase (GSNOR). In this way, this enzyme regulates the S-nitrosothiol levels and plays a balancing role in fine-tuning radical NO signaling) [Lindermayr 2018]
Subunits in Ricinus communis: homodimer [Lindermayr 2018]
Names used in Ricinus communis: GSNOR [Lindermayr 2018]; S-nitrosoglutathione reductase [Lindermayr 2018]

References:
[Lindermayr 2018] Lindermayr, C. Crosstalk between reactive oxygen species and nitric oxide in plants key role of S-nitrosoglutathione reductase (2018), Free Radic. Biol. Med., 122, 110-115 .
[Ticha 2018] Ticha, T.; Sedlarova, M.; Cincalova, L.; Trojanova, Z.D.; Mieslerova, B.; Lebeda, A.; Luhova, L.; Petrivalsky, M. Involvement of S-nitrosothiols modulation by S-nitrosoglutathione reductase in defence responses of lettuce and wild Lactuca spp. to biotrophic mildews (2018), Planta, 247, 1203-1215 .